Organism: Crocosphaera subtropica (strain ATCC 51142 / BH68) (Cyanothece sp. (strain ATCC 51142))

Member: Phosphate acyltransferase, gene plsX (cce_1585), UniProt B1WXU8, EC 2.3.1.274
  a fatty acyl-[ACP] + phosphate = an acyl phosphate + holo-[ACP] [RHEA:42292]
  Location: Cytoplasm
  Evidence for the pathway: by sequence model
Member: Glycerol-3-phosphate acyltransferase, gene plsY (cce_3656), UniProt B1X0W5, EC 2.3.1.275
  an acyl phosphate + sn-glycerol 3-phosphate = a 1-acyl-sn-glycero-3-phosphate + phosphate [RHEA:34075]
  Location: Cell inner membrane; Multi-pass membrane protein
  Function: Catalyzes the transfer of an acyl group from acyl-phosphate (acyl-PO(4)) to glycerol-3-phosphate (G3P) to form lysophosphatidic acid (LPA). This enzyme utilizes acyl-phosphate as fatty acyl donor, but not acyl-CoA or acyl-ACP.
  Evidence for the pathway: by sequence model

Pathway: phospholipid metabolism (lipid metabolism) in Crocosphaera subtropica (strain ATCC 51142 / BH68) (Cyanothece sp. (strain ATCC 51142)).
